Protein: INSIG2 (insulin induced gene 2)
Species: Homo sapiens
Database: PhosphoSitePlus regulatory sites
Protein type: Endoplasmic reticulum; Membrane protein, integral; Membrane protein, multi-pass; Transcription, coactivator/corepressor
UniProt: Q9Y5U4

Modified sites with a known effect (3):
- K100 ubiquitylation: RHLGEPHkFKREWSS | domain INSIG | function: protein degradation | note: INSIG1 is degraded more rapidly than INSIG2 which controlled by serine residues flanking the ubiquitination sites in both proteins. | PMID 16549805
- K102 ubiquitylation: LGEPHKFkREWSSVM | domain INSIG | function: protein degradation | note: INSIG1 is degraded more rapidly than INSIG2 which controlled by serine residues flanking the ubiquitination sites in both proteins. | PMID 16549805
- S151 phosphorylation: LWWTFDRsRSGFGLG | domain INSIG | function: activity, induced; protein degradation; molecular association, regulation | process: carcinogenesis, induced; cell growth, induced; apoptosis, inhibited; transcription, induced | protein binding: SCAP (induced) | PMID 32322062; 33842305
